MNXR113418: N,N-dihydroxy-L-valine carboxy-lyase

Reaction: (E)-2-methylpropanal oxime + CO2 + H2O = H(+) + N,N-dihydroxy-L-valine
Mass and charge balanced.
Compounds:
- (E)-2-methylpropanal oxime (MNXM1368666; chebi:61143), C4H9NO, charge 0, SMILES CC(C)/C=N/O
- CO2 (MNXM13; chebi:16526), CO2, charge 0, SMILES O=C=O
- H2O (WATER; mnx:WATER), H2O, charge 0, SMILES [H]O[H]
- H(+) (MNXM1; mnx:PROTON), H, charge 1, SMILES [H+]
- N,N-dihydroxy-L-valine (MNXM3057; chebi:61142), C5H10NO4, charge -1, SMILES CC(C)[C@@H](C(=O)[O-])N(O)O
EC numbers: 1.14.14.38 (valine N-monooxygenase); 1.14.14.39 (isoleucine N-monooxygenase)

The same reaction in each source database:
- KEGG R10033: N,N-Dihydroxy-L-valine <=> (E)-2-Methylpropanal oxime + CO2 + H2O
- MetaCyc RXN-5065 (N,N-dihydroxy-L-valine carboxy-lyase; CYP79D1; CYP79D2; L-valine,NADPH:oxygen oxidoreductase (N-hydroxylating)): N,N-dihydroxy-L-valine + H+ => (E)-2-methylpropanal-oxime + CO2 + H2O
- Rhea 30499: N,N-dihydroxy-L-valine + H(+) = (E)-2-methylpropanal oxime + CO2 + H2O
- ModelSEED rxn24040 (N,N-dihydroxy-L-valine carboxy-lyase; CYP79D1; CYP79D2; L-valine,NADPH:oxygen oxidoreductase (N-hydroxylating); RXN-5065.c): H+ + N,N-dihydroxy-L-valine = H2O + CO2 + Isobutyraldehyde oxime
- ModelSEED rxn24041 (N,N-dihydroxy-L-valine carboxy-lyase; CYP79D1; CYP79D2; L-valine,NADPH:oxygen oxidoreductase (N-hydroxylating); RXN-5065.v): H+ + N,N-dihydroxy-L-valine = H2O + CO2 + Isobutyraldehyde oxime
